Text mining of the figure suggests these Homo sapiens genes: SUMO2, SENP1, HIF1A, UBA2, SAE1, LDHA, ALDOA, GAPDH, ENO1, TRAF6, PFKFB3, TRIM21, STUB1, RNF20, RNF40, TRIM11, USP22, OTUB2, APC, CDH1, VHL, SNHG11

Caption: Overview of the mechanisms by which ubiquitination and SUMOylation regulate glycolysis. The blue arrow represents the flow of glycolytic substances. The black and red arrows represent activation and inhibition, respectively. 1,3BPG, 1,3-bisphosphoglycerate; 1,6FBP, fructose 1,6-biophosphate; 2PG, 3-phosphoglycerate; 3PG, 3-phosphoglycerate; ALDOA, aldose; APC/C-Cdh1, anaphase-promoting complex/cyclosome (APC/C)-Cdh1; ENO1, enolase; F6P, fructose 6-phosphate; G3P, glyceraldehyde 3-phosphate; G6P, glucose 6-phosphate; G6PDH, glucose-6-phosphate dehydrogenase; GAPDH, glyceraldehyde-3-phosphate dehydrogenase; GLUT1/2, glucose transporter 1/2; HIF1α, hypoxia-inducible factor 1α; HK, hexokinase; LDHA, lactate dehydrogenase A; MCT, monocarboxylic acid transporter; OTUB2, OTU deubiquitinating enzyme; PDH, pyruvate dehydrogenase; PFK, phosphofructokinase; Pfkfb3, 6-phosphofructo-2-kinase/fructose-2,6-bisphosphatase3; PGAM, phosphoglucomutase; PGI, glucose-6-phosphate isomerase; PGK, phosphoglycerate kinase; PKM2, pyruvate kinase M2-type; PPP, pentose phosphate pathway; RNF20/40, ring finger protein 20/40; SAE1, SUMO-activating enzyme 1; SENP1, sentrin/SUMO-specific proteases 1; STUB1, U-box containing protein 1; TPI, triode phosphate isomerase; TRAF6, TNF receptor-associated factor 6; TRIM11, tripartite motif (TRIM)-containing protein 11; TRIM21, tripartite motif (TRIM)-containing protein 21; UBA2, SUMO-activating enzyme 2; USP22, ubiquitin-specific protease 22; VHL, von Hippel-Lindau protein.
Paper: Regulation of Glucose, Fatty Acid and Amino Acid Metabolism by Ubiquitination and SUMOylation for Cancer Progression. Shunqin Zhu, et al. Front Cell Dev Biol. 2022;10:849625. PMC8981989, F2
Pathway figure: Glucose, Fatty Acid and Amino Acid Metabolism by Ubiquitination and SUMOylation for Cancer Progression
